EC 3.4.11.2: membrane alanyl aminopeptidase (BRENDA) (part 17 of 21)
Reaction: Release of an N-terminal amino acid, Xaa-/-Yaa- from a peptide, amide or arylamide. Xaa is preferably Ala, but may be most amino acids including Pro (slow action). When a terminal hydrophobic residue is followed by a prolyl residue, the two may be released as an intact Xaa-Pro dipeptide

Source tissue (continued):
- skeletal muscle; Bos taurus [Migita 2006]
- skeletal muscle (Jinhua ham, biceps); Sus scrofa [Zhao 2005]
- skeletal muscle (Musculus longissimus thoracis); Bos taurus [Migita 2006]
- skin; Homo sapiens [Fontijn 2006, Gabrilovac 2004]
- small intestine; Sus scrofa [Liu 2009b]
- small intestine (brush border of the epithelium in the small intestine); Rattus norvegicus [Shibata 2016]
- small intestine (located in brush border of a renal proximal tubule and the small intestine, and the surface membrane of bile canaliculi); Rattus norvegicus [Shibata 2016]
- small intestine (mucosa); Sus scrofa [Turner 2004]
- smooth muscle (arterial smooth muscle); Homo sapiens, Oryctolagus cuniculus [Gera 2006]
- spermatid; Homo sapiens [Mina-Osorio 2008]
- spleen (adult); Rattus norvegicus [Jardinaud 2004]
- splenocyte; Mus musculus [Bank 2007]
- striated muscle cell; Cavia porcellus [Shang 2008a]
- striatum; Rattus norvegicus [Irazusta 2003]
- stromal cell (intraembryonic aorta-gonads-mesonephros derived stromal cells. Cells strongly express aminopeptidase N/CD13. Enzymatic activity decreases temporarily after irradiation injury, then increases to higher level 4 h after irradiation and returns to the pre-irradiation level 24-48 h after the irradiation); Mus musculus [Zhu 2007]
- SVEC-4 cell (endothelial cell line); Mus musculus [Kasman 2005]
- synovial fluid; Homo sapiens [Lendeckel 2004]
- synoviocyte; Homo sapiens [Mina-Osorio 2008]
- SZ-95 cell; Homo sapiens [Thielitz 2007]
- T-cell (CD24+Cd25+ T-cell); Mus musculus [Bank 2007]
- T-cell (activated); Homo sapiens [Alfalah 2006]
- T-cell (mitogen- or anti-CD3-stimulated T-cell. Simultaneous application of inhibitors to dipeptidyl peptidase IV and aminopeptidase N significantly suppresses DNA synthesis and markedly increases TGF-beta1 production); Homo sapiens [Reinhold 2007]
- T-lymphocyte; Homo sapiens [Thielitz 2004, Xu 2005]
- T-lymphocyte (activated); Homo sapiens [Lendeckel 2004, Turner 2004]
- testis; Sus scrofa [Liu 2009b, Nam 2010]
- THP-1 cell; Homo sapiens [Lendeckel 2004]
- THP-1 cell (functional co-localization of monocytic and THP1 cell enzyme with the Fc gamma receptors CD32 and CD64); Homo sapiens [Riemann 2005]
- thymocyte; Homo sapiens [Lendeckel 2004]
- thymus; Rattus norvegicus [Jardinaud 2004]
- tonsil; Homo sapiens [Stankovic 2008]
- Treg cell; Homo sapiens [Ansorge 2009]
- U-937 cell; Homo sapiens [Lendeckel 2004, Mina-Osorio 2007, Mina-Osorio 2006b, Wulfaenger 2008, Mina-Osorio 2008]
- U-937 cell (promonocytic cell line); Homo sapiens [Kehlen 2004, Mina-Osorio 2005, Mina-Osorio 2006a]
- U937 cell; Homo sapiens [Bauvois 2003]
- umbilical vein (endothelial cell); Homo sapiens [Fukasawa 2006]
- urine; Homo sapiens [Holdt 2008]
- urine (in microvesicular and exosomal fractions); Rattus norvegicus [Quesada 2017]
- urine (of alcohol-dependent patients); Homo sapiens [Taracha 2004]
- vagina; Cavia porcellus, Homo sapiens, Rattus norvegicus, Oryctolagus cuniculus, Ovis aries [Acartuerk 2001]
- vascular endothelial cell (selective expression of APN/CD13); Homo sapiens [Fukasawa 2006]
- yolk sac; Gallus gallus [Sihn 2006]

Post-translational modification:
- sequence contains a putative GPI anchor signal sequence at the C-terminus; Spodoptera litura [Budatha 2007]
- the native but Sf21 cell-expressed APN1 contains N-acetylglucosamine moieties; Aedes aegypti [Chen 2009]
- glycoprotein; Homo sapiens, Oryctolagus cuniculus, Tenebrio molitor, Trichoplusia ni, Spodoptera litura, Anopheles gambiae [Lendeckel 2004, Xu 2005, Turner 2004, Adang 2004, Wang 2005b, Roecken 2005, Budatha 2007, Zhang 2008a, Zhang 2008b, Mina-Osorio 2008]
- glycoprotein (4 putative N-glycosylation and 22 O-glycosylation sites); Plutella xylostella [Nakanishi 2002]
- glycoprotein (6 putative N-glycosylation and 11 O-glycosylation sites); Bombyx mori [Nakanishi 2002]
- glycoprotein (APN is a glycosylphosphatidylinositol-anchored enzyme); Lymantria dispar [Valaitis 2008]
- glycoprotein (about 30% carbohydrate content, isozyme APN1 is rich in serine and threonine residues, potential O-glycosylation sites, near the C-terminus); Heliothis virescens [Adang 2004]
- glycoprotein (determination of highly fucosylated N-linked glycans possessing difucosylated cores and Fucalpha(1-3)GlcNAc antennae, N-glycosylation sites are residues N295, N623, and N752, the predominant oligosaccharide bound to N609 is the paucimannoside N-glyca Man3GlcNAc2, detailed overview); Manduca sexta [Stephens 2004]
- glycoprotein (heavily glycosylated); Sus scrofa [Turner 2004]
- glycoprotein (isozyme APN96 shows N-linked bi-antennal oligosaccharide or an O-linked mucin type one); Bombyx mori [Shitomi 2006]
- glycoprotein (mannose-rich precursor, complex glycosylated mature enzyme); Homo sapiens [Alfalah 2006]
- glycoprotein (the enzyme contains 9 potential N-glycosylation sites); Rattus norvegicus [Turner 2004]
- glycoprotein (the enzyme is N- and O-glycosylated, overview); Homo sapiens [Bauvois 2006]
- glycoprotein (the enzyme possesses 4 potential N-glycosylation sites); Saccharomyces cerevisiae [Caprioglio 2004]
- proteolytic modification (enzyme contains a signal peptide with a cleavage site at Ala18-Phe19); Bombyx mori [Nakanishi 2002]
- proteolytic modification (the enzyme is processed in the Golgi apparatus to form a homodimer and then exported by the endoplasmic reticulum); Homo sapiens [Riemann 2005]
- proteolytic modification (the four isozymes APN1-4 are synthesized as pre-proteins with an N-terminal signal peptide and a C-terminal pre-peptide, comprising the GPI anchor, the zinc-binding/gluzincin motif HEX2HX18E, the gluzincin aminopeptidase motif GAMENWG, and glycosylation sites); Trichoplusia ni [Wang 2005b]
- side-chain modification; Torpedo marmorata, Rattus norvegicus, Manduca sexta, Plutella xylostella [O'Callaghan B.; Synguelakis 1994, Tate 1985, Gray 1977, Kim 1976, Denholf 1997]
- side-chain modification (glycoprotein); Rattus norvegicus [Watt 1989]
- side-chain modification (glycoprotein, 11.6% carbohydrate); Homo sapiens [Tokioka-Terao 1984]
- side-chain modification (glycoprotein, 12-13% carbohydrate); Oryctolagus cuniculus [Feracci 1980]
- side-chain modification (glycoprotein, 20% carbohydrate); Rattus norvegicus [Erickson 1983]
- side-chain modification (glycoprotein, 23% carbohydrate); Sus scrofa [Maroux 1973]

Variants:
- PEMV virions and a constructed peptide comprised of PEMV CP fused to a proline-rich hinge (-P-) and green fluorescent protein (CP-P-GFP) specifically bind to APN. Recombinant APN expression in Sf9 cells results in internalization of CP-P-GFP, visualized by confocal microscopy, signalizing a functional gut receptor; Acyrthosiphon pisum [Linz 2015]
- construction of transgenic mice expressing the enzyme in kidney, small intestine, liver, and lung on epithelial cell surface, transfection with the human coronavirus-229E is possible only in vitro in murine embryonic and bone marrow dendritic cells, not in vivo in transgenic mice via intranasal, intracranial, or intragastric inoculation, overview; Homo sapiens [Wentworth 2005]
- enzyme overexpression leads to increased enzyme activity, glycogen accumulation, and upregulation of the HSP70 gene SSA3, gene disruption reduces the glycogen accumulation ability; Saccharomyces cerevisiae [Caprioglio 2004]
- expression of wild-type enzyme in human embryonic kidney cells is associated with significant decrease in proliferation, migration and also reduced anchorage-independent growth. Effects are due to downregulated mRNA and protein expression of chemokine receptor CXCR4 and an inhibition of the stromal cell-derived factor (SDF)-1alpha/CXCL12-mediated migration; Homo sapiens [Wulfaenger 2008]
- immobilization of the extracellular enzyme by pectate and/or alginate on spherical particles of 4 mm diameter, method overview; Citrullus lanatus subsp. vulgaris [Barth 2005]
- inhibition of expression of LAP with siRNA; Homo sapiens [Gong 2016]
- mice with targeted disruption of the aminopeptidase N gene develop with no gross or histological abnormalities. In oxygen-induced retinopathy experiments, enzyme deficient mice have a marked and dose-dependent deficiency of the expected retinal neovascularization; Mus musculus [Rangel 2007]
- the slamdance mutant, sda, has a modification of the APN structural gene, mutant flies exhibit altered neuronal excitability and are prone to seizures; Drosophila melanogaster [Adang 2004]
- construction of 6 mutations for determination of residues involved in Cry1Ac toxin resistance, overview; Helicoverpa armigera [Wang 2005a]
- E264A (catalytically inactive mutant); Escherichia coli [Bhosale 2013]
- E298A (catalytically inactive mutant); Escherichia coli [Bhosale 2013]
- E350A (inactive); Sus scrofa [Luciani 1998]
- E350D (reduced activity); Sus scrofa [Luciani 1998]
- E350D (site-directed double strand mutagenesis, no binding of the inhibitor 2(S)-benzyl-3-[hydroxy(1'(R)-aminoethyl)phosphinyl]propanoyl-L-3-iodotyrosine); Sus scrofa [Noble 2000]
- E350Q (reduced activity); Sus scrofa [Luciani 1998]
- E354G (almost complete loss of activity); Homo sapiens [Wulfaenger 2008]
- E354I (almost complete loss of activity); Homo sapiens [Wulfaenger 2008]
- E354Q (almost complete loss of activity); Homo sapiens [Wulfaenger 2008]
- E388G (almost complete loss of activity); Homo sapiens [Wulfaenger 2008]
- E410G (almost complete loss of activity); Homo sapiens [Wulfaenger 2008]
- H387C/H391C (almost complete loss of activity); Homo sapiens [Wulfaenger 2008]
- H387I/H391I (almost complete loss of activity); Homo sapiens [Wulfaenger 2008]
- L243P (a natural mutation in the enzyme isolated from a patient suffering from leukemia leads to an arrest in the endoplasmic reticulum, the mutant is inactive at physiological temperatures of 32-37°C, persists as a mannose-rich proteinin the endoplasmic reticulum, and is degraded by a ER-associated degradation pathway, overview); Homo sapiens [Alfalah 2006]
- N259D (ectopically expressed in PepN deletion mutant: N259D mutant increases the activity of PepN by 2fold); Escherichia coli [Bhosale 2013]
- N259D/Q821E (ectopically expressed in PepN deletion mutant: N259D/Q821E double mutant decreases the activity of PepN); Escherichia coli [Bhosale 2013]
- Q821E (ectopically expressed in PepN deletion mutant: N259D mutant increases the activity of PepN by 2fold); Escherichia coli [Bhosale 2013]

Subunits:
- Bacillus thuringiensis Cry1Ab toxin binds to cadherin through loops 2 and 3 of domain II promoting the formation of the pre-pore inducing some structural changes, then the pre-pore interacts with aminopeptidese N through beta-16 of domain III promoting membrane insertion of the toxin and cell death; Manduca sexta [Gomez 2006]
- anti-CD13 monoclonal antibodies induce homotypic aggregation of monocytic U-937 cells, independently of their effect on enzymatic activity. The induction is related to binding to a specific site on the Cd13 molecule and independent of integrins. During homotypic aggregation, CD13 actively redistributes to the zones of cell-cell contact; Homo sapiens [Mina-Osorio 2006b]
- enzyme binds to Bacillus thuringiensis Cry toxin; Spodoptera litura [Budatha 2007]
- enzyme interacts with Bacillus thuringiensis Cry1C toxin, retaining its catalytic activity. Analysis of the kinetics of association; Spodoptera litura [Kaur 2007]
- functional co-localization of monocytic enzyme with the Fc gamma receptors CD32 and CD64, but not with myeloid marker CD33, as part of a multimeric receptor complex, overview; Homo sapiens [Riemann 2005]
- galectin-3 co-immunoprecipitates with CD13 from resting U-937 cells; Homo sapiens [Mina-Osorio 2007]
- galectin-3 specifically binds to CD13 in a carbohydrate recognition-dependent manner; Mus musculus, Homo sapiens [Yang 2007]
- interaction of aminopeptidase N/CD13 with reversion-inducing cysteine-rich protein with Kazal motifs, RECK. RECK inhibits the proteolytic activity of CD13 in a cholesterol perturbation-sensitive manner and modulates its endocytic pathway correlating with accelerated internalization and decay of CD13; Homo sapiens [Miki 2007]
- peptide mapping for analysis of glycopeptides, detailed overview; Manduca sexta [Stephens 2004]
- peptide mass fingerprinting, overview; Bombyx mori [Shitomi 2006]
- structure overview, topological scheme; Homo sapiens [Bauvois 2006]
- the N-terminal amino acid sequence of the peptidase is x-Ala-Pro-x-Leu-Pro-Gly-Ser-Thr-Ser-Ala-Thr-x-x-Ser, where x indicates undetectable amino acid residues. The undetectable amino acid residues such as threonine or serine might be modified residues that often undergo glycosylation or phosphorylation; Rattus norvegicus [Shibata 2016]
- the enzyme contains a Bacillus thuringiensis Cry1Aa toxin binding site, structure and localization determined by immunohistochemistry with recombinant wild-type and mutant Cry1Aa toxin, Cry1Aa toxin residue 582 is involved, overview; Bombyx mori [Atsumi 2005]
- the enzyme contains a small cytoplasmic domain, a 24-amino-acid hydrophobic segment close to the N-terminus which serves as membrane anchor, and the bulk domain including the active site as ectodomain; Rattus norvegicus [Turner 2004]
- the enzyme has a C-terminal anchor, and the N-terminal motif Trp-Arg-Leu-Pro; Tenebrio molitor [Adang 2004]
- x * 102000, about, isozyme APN2, sequence calculation, x * 104000, about, isozyme APN4, sequence calculation, x * 106000, about, isozyme APN1, sequence calculation, x * 110000, about, isozyme APN3, sequence calculation; Trichoplusia ni [Wang 2005b]
- x * 113600, amino acid sequence calculation; Bombyx mori [Nakanishi 2002]
- x * 137000, SDS-PAGE; Rattus norvegicus [Shibata 2016]
- x * 137000, enzyme from kidney, SDS-PAGE, x * 110000, enzyme from small intestine, SDS-PAGE, x * 140000, enzyme from liver, SDS-PAGE; Rattus norvegicus [Shibata 2016]
- x * 46000, SDS-PAGE; Spodoptera litura [Budatha 2007]
- x * 58000, SDS-PAGE; Bos taurus [Migita 2006]
- x * 66000, SDS-PAGE; Novosphingobium capsulatum [Byun 2001]
- x * 97634, sequence calculation; Saccharomyces cerevisiae [Caprioglio 2004]
- x * 99000, SDS-PAGE; Escherichia coli [Onohara 2006]
- dimer (1 * 94000 + 1 * 66000, SDS-PAGE); Gallus gallus [Jamadar 2003]
- dimer (2 * 108000, SDS-PAGE); Homo sapiens [McClellan 1980]
- dimer (2 * 132000); Homo sapiens [Tokioka-Terao 1984]
- dimer (2 * 140000, SDS-PAGE); Rattus norvegicus [Kim 1976]
- dimer (2 * 91000, enzyme II); Rattus norvegicus [Gray 1977]
- dimer (2 * 95000, SDS-PAGE); Cucumis sativus [Yamauchi 2001]
- dimer (2 * 96400, isozyme APN96, SDS-PAGE); Bombyx mori [Shitomi 2006]
- dimer (homodimer); Homo sapiens [Riemann 2005]
- dimer (homodimer, domain structure comprising cytosolic domain, transmembrane alpha-helix domain, N-glycosylation domain, polyproline and O-glycosylation domain, active site domain containing HEALH-X18E motif, and dimerization domain containing charged amino acids, overview); Homo sapiens [Xu 2005]
- dimer (monomer structure, three-dimensional sructure, and structure modelling using the crystal structure, dynamic opening and closing of the active site); Homo sapiens [Lendeckel 2004]
- dimer (x-ray crystallography); Homo sapiens [Mina-Osorio 2008]
- homodimer (2 * 75000); Homo sapiens [Zhang 2008b]
- monomer; Escherichia coli, Pseudomonas fluorescens, Pseudomonas aeruginosa, Lactococcus lactis, Streptococcus thermophilus, Lactobacillus delbrueckii, Latilactobacillus curvatus, Oryctolagus cuniculus [Jankiewicz 2003, Turner 2004, Bhosale 2010]
- monomer (1 * 137000-153000, light scattering, native PAGE, SDS-PAGE); Homo sapiens [Huang 1997]
- monomer (1 * 140000, SDS-PAGE); Capra hircus [Mabjeesh 2005]
- monomer (1 * 170000, mannose-rich precursor, SDS-PAGE, 1 * 166000, complex glycosylated mature enzyme, SDS-PAGE, 1 * 190000, about, recombinant GFP-tagged complex glycosylated mature enzyme, SDS-PAGE); Homo sapiens [Alfalah 2006]
- monomer (1 * 61000, SDS-PAGE); Mizuhopecten yessoensis [Umetsu 2003]
- monomer (1 * 80000, SDS-PAGE); Escherichia coli [Yoshimoto 1988]
- monomer (1 * 87000, SDS-PAGE); Escherichia coli [McCaman 1982]
- monomer (1 * 95000, SDS-PAGE); Streptomyces lividans [Butler 2004]
- monomer (1 * 95000, SDS-PAGE, 1 * 94986, calculated); Streptomyces sp. [Hatanaka 2007]
- monomer (1 * 96000, SDS-PAGE); Brucella melitensis [Contreras-Rodriguez 2003]
- monomer (1 * 98000, SDS-PAGE); Brucella melitensis [Contreras-Rodriguez 2006]

References:
[Luciani 1998] Luciani, N.; Marie-Claire, C.; Ruffet, E.; Beaumont, A.; Roques, B.P.; Fournie-Zaluski, M.C. Characterization of Glu350 as a critical residue involved in the N-terminal amine binding site of aminopeptidase N (EC 3.4.11.2): insights into its mechanism of action (1998), Biochemistry, 37, 686-692.
[O'Callaghan B.; Synguelakis 1994] O'Callaghan B.; Synguelakis, M.; Le Gal La Salle, G.; Morel,N. Characterization of aminopeptidase N from Torpedo marmorata kidney (1994), Biol. Cell., 81, 121-130.
[Tate 1985] Tate, S.S. Microvillus membrane peptidases that catalyze hydrolysis of cysteinylglycine and its derivatives (1985), Methods Enzymol., 113, 471-484.
[Erickson 1983] Erickson, R.H.; Kim, Y.S. Interaction of purified brush-border membrane aminopeptidase N and dipeptidyl peptidase IV with lectin-sepharose derivatives (1983), Biochim. Biophys. Acta, 743, 37-42.
[Huang 1997] Huang, K.; Takahara, S.; Kinouchi, T.; Takeyama, M.; Ishida, T.; Ueyama, H.; Nishi, K.; Ohkubo, I. Alanyl aminopeptidase from human seminal plasma: purification, characterization, and immunohistochemical localization in the male genital tract (1997), J. Biochem., 122, 779-787.
[McClellan 1980] McClellan, J.B.; Garner, C.W. Purification and properties of human intestine alanine aminopeptidase (1980), Biochim. Biophys. Acta, 613, 160-167.
[Feracci 1980] Feracci, H.; Maroux, S. Rabbit intestinal aminopeptidase N. Purification and molecular properties (1980), Biochim. Biophys. Acta, 599, 448-463.
[Gray 1977] Gray, G.M.; Santiago, N.A. Intestinal surface amino-oligopeptidases. I. Isolation of two weight isomers and their subunits from rat brush border (1977), J. Biol. Chem., 252, 4922-4928.
[Maroux 1973] Maroux, S.; Louvard, D.; Baratti, J. The aminopeptidase from hog intestinal brush border (1973), Biochim. Biophys. Acta, 321, 282-295.
[Kim 1976] Kim, Y.S.; Brophy, E.J. Rat intestinal brush border membrane peptidases. I. Solubilization, purification, and physicochemical properties of two different forms of the enzyme (1976), J. Biol. Chem., 251, 3199-3205.
[Tokioka-Terao 1984] Tokioka-Terao, M.; Hiwada, K.; Kokubu, T. Purification and characterization of aminopeptidase N from human plasma (1984), Enzyme, 32, 65-75.
[Watt 1989] Watt, V.M.; Yip, C.C. Amino acid sequence deduced from a rat kidney cDNA suggests it encodes the Zn-peptidase aminopeptidase N (1989), J. Biol. Chem., 264, 5480-5487.
[Denholf 1997] Denholf, P.; Hendrickx, K.; Van Damme, J.; Jansens, S.; Peferoen, M.; Degheele, D.; Van Rie, J. Cloning and characterization of Manduca sexta and Plutella xylostella midgut aminopeptidase N enzymes related to Bacillus thuringiensis toxin-binding proteins (1997), Eur. J. Biochem., 248, 748-761.
[Yoshimoto 1988] Yoshimoto, T.; Tamesa, Y.; Gushi, K.; Murayama, N.; Tsuru, D. An aminopeptidase N from Escherichia coli HB1010: Purification and demonstration that the enzyme possesses arylamidase and peptidase activities (1988), Agric. Biol. Chem., 52, 217-225.
[McCaman 1982] McCaman, M.T.; Villarejo, M.R. Structured and catalytic properties of peptidase N from Escherichia coli K-12 (1982), Arch. Biochem. Biophys., 213, 384-394.
[Noble 2000] Noble, F.; Luciani, N.; Da Nacimento, S.; Lai-Kuen, R.; Bischoff, L.; Chen, H.; Fournie-Zaluski, M.C.; Roques, B.P. Binding propeties of a highly potent and selecive iodinated aminopeptidase N inhibitor appropriate for radioautography (2000), FEBS Lett., 467, 81-86.
[Nakanishi 2002] Nakanishi, K.; Yaoi, K.; Nagino, Y.; Hara, H.; Kitami, M.; Atsumi, S.; Miura, N.; Sato, R. Aminopeptidase N isoforms from the midgut of Bombyx mori and Plutella xylostella - their classification and the factors that determine their binding specificity to Bacillus thuringiensis Cry1A toxin (2002), FEBS Lett., 519, 215-220.
[Contreras-Rodriguez 2003] Contreras-Rodriguez, A.; Ramirez-Zavala, B.; Contreras, A.; Schurig, G.G.; Sriranganathan, N.; Lopez-Merino, A. Purification and characterization of an immunogenic aminopeptidase of Brucella melitensis (2003), Infect. Immun., 71, 5238-5244.
[Byun 2001] Byun, T; Tang, M.; Sloma, A.; Brown, K.M.; Marumoto, C.; Fujii, M.; Blinkovsky, A.M. Aminopeptidase from Sphingomonas capsulata (2001), J. Biol. Chem., 276, 17902-17907.
[Bauvois 2003] Bauvois, B.; Puiffe, M.L.; Bongui, J.B.; Paillat, S.; Monneret, C.; Dauzonne, D. Synthesis and biological evaluation of novel flavone-8-acetic acid derivatives as reversible inhibitors of aminopeptidase N/CD13 (2003), J. Med. Chem., 46, 3900-3913.
[Acartuerk 2001] Acartuerk, F.; Parlatan, Z.I.; Saracoglu, O.F. Comparison of vaginal aminopeptidase enzymatic activities in various animals and in humans (2001), J. Pharm. Pharmacol., 53, 1499-1504.
[Irazusta 2003] Irazusta, J.; Larrinaga, G.; Agirregoitia, N.; Varona, A.; Casis, L. Effects of morphine administration and its withdrawal on rat brain aminopeptidase activities (2003), Regul. Pept., 110, 225-230.
[Barth 2005] Barth, A.; Siekel, P.; Sedlarova, E.; Valent, A.; Tokhtaeva, E. Study of immobilized and extracellular aminopeptidases of watermelon (2005), Acta Histochem., 107, 253-259.
[Jankiewicz 2003] Jankiewicz, U.; Bielawski, W. The properties and functions of bacterial aminopeptidases (2003), Acta Microbiol. Pol., 52, 217-231.
[Taracha 2004] Taracha, E.; Habrat, B.; Lehner, M.; Wislowska, A.; Woronowicz, B.T.; Bogulas, M.; Charewicz, J.; Markuszewski, C.; Plaznik, A. Alanine aminopeptidase activity in urine: a new marker of chronic alcohol abuse? (2004), Alcohol. Clin. Exp. Res., 28, 729-735.
[Lendeckel 2004] Lendeckel, U.; Bukowska, A.; Laettig, J.H.; Brandt, W. Alanyl-aminopeptidases in human T cells. Structures and functions (2004), Aminopeptidases in Biology and Disease (Hooper, N. M. ; Lendechel, U. , eds. ), 2, 201-227.
[Atsumi 2005] Atsumi, S.; Mizuno, E.; Hara, H.; Nakanishi, K.; Kitami, M.; Miura, N.; Tabunoki, H.; Watanabe, A.; Sato, R. Location of the Bombyx mori aminopeptidase N type 1 binding site on Bacillus thuringiensis Cry1Aa toxin (2005), Appl. Environ. Microbiol., 71, 3966-3977.
[Thielitz 2004] Thielitz, A.; Bukowska, A.; Wolke, C.; Vetter, R.; Lendeckel, U.; Wrenger, S.; Hashimoto, Y.; Ansorge, S.; Gollnick, H.; Reinhold, D. Identification of extra- and intracellular alanyl aminopeptidases as new targets to modulate keratinocyte growth and differentiation (2004), Biochem. Biophys. Res. Commun., 321, 795-801.
[Riemann 2005] Riemann, D.; Tcherkes, A.; Hansen, G.H.; Wulfaenger, J.; Blosz, T.; Danielsen, E.M. Functional co-localization of monocytic aminopeptidase N/CD13 with the Fc gamma receptors CD32 and CD64 (2005), Biochem. Biophys. Res. Commun., 331, 1408-1412.
[Jardinaud 2004] Jardinaud, F.; Banisadr, G.; Noble, F.; Melik-Parsadaniantz, S.; Chen, H.; Dugave, C.; Laplace, H.; Rostene, W.; Fournie-Zaluski, M.C.; Roques, B.P.; Popovici, T. Ontogenic and adult whole body distribution of aminopeptidase N in rat investigated by in vitro autoradiography (2004), Biochimie, 86, 105-113.
[Yamauchi 2001] Yamauchi, Y.; Ejiri, Y.; Tanaka, K. Purification of an aminopeptidase preferentially releasing N-terminal alanine from cucumber leaves and its identification as a plant aminopeptidase N (2001), Biosci. Biotechnol. Biochem., 65, 2802-2805.
[Migita 2006] Migita, K.; Nishimura, T. Purification and characterization of a Cl--activated aminopeptidase from bovine skeletal muscle (2006), Biosci. Biotechnol. Biochem., 70, 1110-1117.
[Fontijn 2006] Fontijn, D.; Duyndam, M.C.; van Berkel, M.P.; Yuana, Y.; Shapiro, L.H.; Pinedo, H.M.; Broxterman, H.J.; Boven, E. CD13/Aminopeptidase N overexpression by basic fibroblast growth factor mediates enhanced invasiveness of 1F6 human melanoma cells (2006), Br. J. Cancer, 94, 1627-1636.
[Fukasawa 2006] Fukasawa, K.; Fujii, H.; Saitoh, Y.; Koizumi, K.; Aozuka, Y.; Sekine, K.; Yamada, M.; Saiki, I.; Nishikawa, K. Aminopeptidase N (APN/CD13) is selectively expressed in vascular endothelial cells and plays multiple roles in angiogenesis (2006), Cancer Lett., 243, 135-143.
[Umetsu 2003] Umetsu, H.; Arai, M.; Ota, T.; Kudo, R.; Sugiura, H.; Ishiyama, H.; Sasaki, K. Purification and properties of an aminopeptidase from the mid-gut gland of scallop (Patinopecten yessoensis) (2003), Comp. Biochem. Physiol. B, 136B, 935-942.
[Xu 2005] Xu, W.; Li, Q. Progress in the development of aminopeptidase N (APN/CD13) inhibitors (2005), Curr. Med. Chem., 5, 281-301.
[Sihn 2006] Sihn, G.; Savary, K.; Michaud, A.; Fournie-Zaluski, M.C.; Roques, B.P.; Corvol, P.; Gasc, J.M. Aminopeptidase N during the ontogeny of the chick (2006), Differentiation, 74, 119-128.
[Stephens 2004] Stephens, E.; Sugars, J.; Maslen, S.L.; Williams, D.H.; Packman, L.C.; Ellar, D.J. The N-linked oligosaccharides of aminopeptidase N from Manduca sexta: site localization and identification of novel N-glycan structures (2004), Eur. J. Biochem., 271, 4241-4258.
[Wang 2005a] Wang, G.R.; Liang, G.M.; Wu, K.M.; Guo, Y.Y. Gene cloning and sequencing of aminopeptidase N3, a putative receptor for Bacillus thuringiensis insecticidal Cry1Ac toxin in Helicoverpa armigera (Lepidoptera: Noctuidae) (2005), Eur. J. Entomol., 102, 13-19.
[Caprioglio 2004] Caprioglio, D.R. Yeast aminopeptidases Ape2, Aap1' and Yin7 (2004), Handbook of Proteolytic Enzymes (Barrett, J. ; Rawlings, N. D. ; Woessner, J. F. , eds), 1, 316-318.
[Turner 2004] Turner, A.J. Membrane alanyl aminopeptidase (2004), Handbook of Proteolytic Enzymes (Barrett, J. ; Rawlings, N. D. ; Woessner, J. F. , eds. ), 1, 289-294.
[Adang 2004] Adang, M.J. Insect aminopeptidase N (2004), Handbook of Proteolytic Enzymes (Barrett, J. ; Rawlings, N. D. ; Woessner, J. F. , eds. ), 1, 296-299.
[Butler 2004] Butler, M.J. Aminopeptidase N (Streptomyces lividans) (2004), Handbook of Proteolytic Enzymes (Barrett, J. ; Rawlings, N. D. ; Woessner, J. F. , eds. ), 1, 322-323.
[Gabrilovac 2004] Gabrilovac, J.; Cupic, B.; Breljak, D.; Zekusic, M.; Boranic, M. Expression of CD13/aminopeptidase N and CD10/neutral endopeptidase on cultured human keratinocytes (2004), Immunol. Lett., 91, 39-47.
[Wang 2005b] Wang, P.; Zhang, X.; Zhang, J. Molecular characterization of four midgut aminopeptidase N isozymes from the cabbage looper, Trichoplusia ni (2005), Insect Biochem. Mol. Biol., 35, 611-620.
[Kehlen 2004] Kehlen, A.; Geisler, M.; Olsen, J.; Sablotzki, A.; Langner, J.; Riemann, D. IL-10 and TGF-beta differ in their regulation of aminopeptidase N/CD13 expression in monocytes (2004), Int. J. Mol. Med., 13, 877-882.
[Shitomi 2006] Shitomi, Y.; Hayakawa, T.; Hossain, D.M.; Higuchi, M.; Miyamoto, K.; Nakanishi, K.; Sato, R.; Hori, H. A novel 96-kDa aminopeptidase localized on epithelial cell membranes of Bombyx mori midgut, which binds to Cry1Ac toxin of Bacillus thuringiensis (2006), J. Biochem., 139, 223-233.
[Alfalah 2006] Alfalah, M.; Krahn, M.P.; Wetzel, G.; von Horsten, S.; Wolke, C.; Hooper, N.; Kalinski, T.; Krueger, S.; Naim, H.Y.; Lendeckel, U. A mutation in aminopeptidase N (CD13) isolated from a patient suffering from leukemia leads to an arrest in the endoplasmic reticulum (2006), J. Biol. Chem., 281, 11894-11900.
[Roecken 2005] Roecken, C.; Licht, J.; Roessner, A.; Carl-McGrath, S. Canalicular immunostaining of aminopeptidase N (CD13) as a diagnostic marker for hepatocellular carcinoma (2005), J. Clin. Pathol., 58, 1069-1075.
[Mabjeesh 2005] Mabjeesh, S.J.; Gal-Garber, O.; Milgram, J.; Feuermann, Y.; Cohen-Zinder, M.; Shamay, A. Aminopeptidase N gene expression and abundance in caprine mammary gland is influenced by circulating plasma peptide (2005), J. Dairy Sci., 88, 2055-2064.
[Jamadar 2003] Jamadar, V.K.; Jamdar, S.N.; Dandekar, S.P.; Harikumar, P. Purification and characterization of aminopeptidase from chicken intestine (2003), J. Food Sci., 68, 438-443.
[Mina-Osorio 2005] Mina-Osorio, P.; Ortega, E. Aminopeptidase N (CD13) functionally interacts with FcgammaRs in human monocytes (2005), J. Leukocyte Biol., 77, 1008-1017.
[Mina-Osorio 2006a] Mina-Osorio, P.; Shapiro, L.H.; Ortega, E. CD13 in cell adhesion: aminopeptidase N (CD13) mediates homotypic aggregation of monocytic cells (2006), J. Leukocyte Biol., 79, 719-730.
[Zhao 2005] Zhao, G.M.; Zhou, G.H.; Tian, W.; Xu, X.L.; Wang, Y.L.; Luo, X. Changes of alanyl aminopeptidase activity and free amino acid contents in biceps femoris during processing of Jinhua ham (2005), Meat Sci., 71, 612-619.
[Bauvois 2006] Bauvois, B.; Dauzonne, D. Aminopeptidase-N/CD13 (EC 3.4.11.2) inhibitors: chemistry, biological evaluations, and therapeutic prospects (2006), Med. Res. Rev., 26, 88-130.
[Kasman 2005] Kasman, L.M. CD13/aminopeptidase N and murine cytomegalovirus infection (2005), Virology, 334, 1-9.
[Wentworth 2005] Wentworth, D.E.; Tresnan, D.B.; Turner, B.C.; Lerman, I.R.; Bullis, B.; Hemmila, E.M.; Levis, R.; Shapiro, L.H.; Holmes, K.V. Cells of human aminopeptidase N (CD13) transgenic mice are infected by human coronavirus-229E in vitro, but not in vivo (2005), Virology, 335, 185-197.
[Reinhold 2007] Reinhold, D.; Biton, A.; Goihl, A.; Pieper, S.; Lendeckel, U.; Faust, J.; Neubert, K.; Bank, U.; Taeger, M.; Ansorge, S.; Brocke, S. Dual inhibition of dipeptidyl peptidase IV and aminopeptidase N suppresses inflammatory immune responses (2007), Ann. N. Y. Acad. Sci., 1110, 402-409.
[Bank 2007] Bank, U.; Tadje, J.; Taeger, M.; Wolke, C.; Bukowska, A.; Ittenson, A.; Reinhold, D.; Helmuth, M.; Ansorge, S.; Shakespeare, A.; Vieth, M.; Malfertheiner, P.; Naumann, M.; Lendeckel, U. Inhibition of alanyl-aminopeptidase on CD4+CD25+ regulatory T-cells enhances expression of FoxP3 and TGF-beta1 and ameliorates acute colitis in mice (2007), Int. J. Mol. Med., 20, 483-492.
[Thielitz 2007] Thielitz, A.; Reinhold, D.; Vetter, R.; Bank, U.; Helmuth, M.; Hartig, R.; Wrenger, S.; Wiswedel, I.; Lendeckel, U.; Kaehne, T.; Neubert, K.; Faust, J.; Zouboulis, C.C.; Ansorge, S.; Gollnick, H. Inhibitors of dipeptidyl peptidase IV and aminopeptidase N target major pathogenetic steps in acne initiation (2007), J. Invest. Dermatol., 127, 1042-1051.
[Onohara 2006] Onohara, Y.; Nakajima, Y.; Ito, K.; Xu, Y.; Nakashima, K.; Ito, T.; Yoshimoto, T. Crystallization and preliminary X-ray characterization of aminopeptidase N from Escherichia coli (2006), Acta Crystallogr. Sect. F, 62, 699-701.
[Hatanaka 2007] Hatanaka, T.; Arima, J.; Uraji, M.; Uesugi, Y.; Iwabuchi, M. Characterization, cloning, sequencing, and expression of an aminopeptidase N from Streptomyces sp. TH-4 (2007), Appl. Microbiol. Biotechnol., 74, 347-356.
[Mina-Osorio 2007] Mina-Osorio, P.; Soto-Cruz, I.; Ortega, E. A role for galectin-3 in CD13-mediated homotypic aggregation of monocytes (2007), Biochem. Biophys. Res. Commun., 353, 605-610.
[Yang 2007] Yang, E.; Shim, J.S.; Woo, H.J.; Kim, K.W.; Kwon, H.J. Aminopeptidase N/CD13 induces angiogenesis through interaction with a pro-angiogenic protein, galectin-3 (2007), Biochem. Biophys. Res. Commun., 363, 336-341.
[Budatha 2007] Budatha, M.; Meur, G.; Kirti, P.B.; Dutta Gupta, A. Characterization of Bacillus thuringiensis Cry toxin binding novel GPI anchored aminopeptidase from fat body of the moth Spodoptera litura (2007), Biotechnol. Lett., 29, 1651-1657.
[Contreras-Rodriguez 2006] Contreras-Rodriguez, A.; Seleem, M.N.; Schurig, G.G.; Sriranganathan, N.; Boyle, S.M.; Lopez-Merino, A. Cloning, expression and characterization of immunogenic aminopeptidase N from Brucella melitensis (2006), FEMS Immunol. Med. Microbiol., 48, 252-256.
[Gomez 2006] Gomez, I.; Arenas, I.; Benitez, I.; Miranda-Rios, J.; Becerril, B.; Grande, R.; Almagro, J.C.; Bravo, A.; Soberon, M. Specific epitopes of domains II and III of Bacillus thuringiensis Cry1Ab toxin involved in the sequential interaction with cadherin and aminopeptidase-N receptors in Manduca sexta (2006), J. Biol. Chem., 281, 34032-34039.
[Miki 2007] Miki, T.; Takegami, Y.; Okawa, K.; Muraguchi, T.; Noda, M.; Takahashi, C. The reversion-inducing cysteine-rich protein with Kazal motifs (RECK) interacts with membrane type 1 matrix metalloproteinase and CD13/aminopeptidase N and modulates their endocytic pathways (2007), J. Biol. Chem., 282, 12341-12352.
[Shang 2008a] Shang, L.; Maeda, T.; Xu, W.; Kishioka, S. Evaluation of a novel aminopeptidase N inhibitor, in vitro, using two assay systems (2008), J. Enzyme Inhib. Med. Chem., 23, 198-205.
[Zhu 2007] Zhu, Y.; Huang, L.; Luo, X.; Sun, H.; Ran, D.; Zhang, K.; Zheng, M.; Zhou, K.; Liu, W. Irradiation injury temporarily induces enhancement of APN/CD13 peptidase activity on aorta-gonads-mesonephros (AGM)-derived stromal cells (2007), J. Huazhong Univ. Sci. Technol. Med. Sci., 27, 145-148.
[Mina-Osorio 2006b] Mina-Osorio, P.; Shapiro, L.H.; Ortega, E. CD13 in cell adhesion: aminopeptidase N (CD13) mediates homotypic aggregation of monocytic cells (2006), J. Leukoc. Biol., 79, 719-730.
[Gera 2006] Gera, L.; Fortin, J.; Adam, A.; Stewart, J.M.; Marceau, F. Discovery of a dual-function peptide that combines aminopeptidase N inhibition and kinin B1 receptor antagonism (2006), J. Pharmacol. Exp. Ther., 317, 300-308.
[Wulfaenger 2008] Wulfaenger, J.; Niedling, S.; Riemann, D.; Seliger, B. Aminopeptidase N (APN)/CD13-dependent CXCR4 downregulation is associated with diminished cell migration, proliferation and invasion (2008), Mol. Membr. Biol., 25, 72-82.
[Rangel 2007] Rangel, R.; Sun, Y.; Guzman-Rojas, L.; Ozawa, M.G.; Sun, J.; Giordano, R.J.; Van Pelt, C.S.; Tinkey, P.T.; Behringer, R.R.; Sidman, R.L.; Arap, W.; Pasqualini, R. Impaired angiogenesis in aminopeptidase N-null mice (2007), Proc. Natl. Acad. Sci. USA, 104, 4588-4593.
[Kaur 2007] Kaur, R.; Agrawal, N.; Bhatnagar, R. Purification and characterization of aminopeptidase N from Spodoptera litura expressed in Sf21 insect cells (2007), Protein Expr. Purif., 54, 267-274.
[Zhang 2008a] Zhang, R.; Hua, G.; Andacht, T.M.; Adang, M.J. A 106-kDa aminopeptidase is a putative receptor for Bacillus thuringiensis Cry11Ba toxin in the mosquito Anopheles gambiae (2008), Biochemistry, 47, 11263-11272.
[Holdt 2008] Holdt, B.; Peters, E.; Nagel, H.R.; Steiner, M. An automated assay of urinary alanine aminopeptidase activity (2008), Clin. Chem. Lab. Med., 46, 537-540.
[Ansorge 2009] Ansorge, S.; Bank, U.; Heimburg, A.; Helmuth, M.; Koch, G.; Tadje, J.; Lendeckel, U.; Wolke, C.; Neubert, K.; Faust, J.; Fuchs, P.; Reinhold, D.; Thielitz, A.; Taeger, M. Recent insights into the role of dipeptidyl aminopeptidase IV (DPIV) and aminopeptidase N (APN) families in immune functions (2009), Clin. Chem. Lab. Med., 47, 253-261.
[Stankovic 2008] Stankovic, M.; Vlahovic, P.; Avramovic, V.; Todorovic, M. Distribution of dipeptidyl peptidase IV in patients with chronic tonsillitis (2008), Clin. Vaccine Immunol., 15, 794-798.
[Zhang 2008b] Zhang, X.; Xu, W. Aminopeptidase N (APN/CD13) as a target for anti-cancer agent design (2008), Curr. Med. Chem., 15, 2850-2865.
[Valaitis 2008] Valaitis, A.P. Bacillus thuringiensis pore-forming toxins trigger massive shedding of GPI-anchored aminopeptidase N from gypsy moth midgut epithelial cells (2008), Insect Biochem. Mol. Biol., 38, 611-618.
[Mina-Osorio 2008] Mina-Osorio, P. The moonlighting enzyme CD13: old and new functions to target (2008), Trends Mol. Med., 14, 361-371.
[Bhosale 2010] Bhosale, M.; Pande, S.; Kumar, A.; Kairamkonda, S.; Nandi, D. Characterization of two M17 family members in Escherichia coli, Peptidase A and Peptidase B (2010), Biochem. Biophys. Res. Commun., 395, 76-81.
[Chen 2009] Chen, J.; Aimanova, K.G.; Pan, S.; Gill, S.S. Identification and characterization of Aedes aegypti aminopeptidase N as a putative receptor of Bacillus thuringiensis Cry11A toxin (2009), Insect Biochem. Mol. Biol., 39, 688-696.
[Liu 2009b] Liu, B.; Li, G.; Sui, X.; Yin, J.; Wang, H.; Ren, X. Expression and functional analysis of porcine aminopeptidase N produced in prokaryotic expression system (2009), J. Biotechnol., 141, 91-96.
[Nam 2010] Nam, E.; Lee, C. Contribution of the porcine aminopeptidase N (CD13) receptor density to porcine epidemic diarrhea virus infection (2010), Vet. Microbiol., 144, 41-50.
[Bhosale 2013] Bhosale, M.; Kumar, A.; Das, M.; Bhaskarla, C.; Agarwal, V.; Nandi, D. Catalytic activity of Peptidase N is required for adaptation of Escherichia coli to nutritional downshift and high temperature stress (2013), Microbiol. Res., 168, 56-64.
[Shibata 2016] Shibata, M.; Koike, M.; Kusumi, S.; Sato, N.; Uchiyama, Y. A specific tripeptidyl substrate for tripeptidyl peptidase activity is effectively hydrolyzed by alanyl aminopeptidase/aminopeptidase N/CD13 in the rat kidney (2016), Arch. Histol. Cytol., 76, 1-8 .
[Gong 2016] Gong, Q.; Shi, W.; Li, L.; Ma, H. Leucine aminopeptidase may contribute to the intrinsic resistance of cancer cells toward cisplatin as revealed by an ultrasensitive fluorescent probe (2016), Chem. Sci., 7, 788-792 .
[Linz 2015] Linz, L.B.; Liu, S.; Chougule, N.P.; Bonning, B.C. In vitro evidence supports membrane alanyl aminopeptidase N as a receptor for a plant virus in the pea aphid vector (2015), J. Virol., 89, 11203-11212 .
[Quesada 2017] Quesada, A.; Segarra, A.B.; Montoro-Molina, S.; de Gracia, M.D.; Osuna, A.; O'Valle, F.; Gomez-Guzman, M.; Vargas, F.; Wangensteen, R. Glutamyl aminopeptidase in microvesicular and exosomal fractions of urine is related with renal dysfunction in cisplatin-treated rats (2017), PLoS ONE, 12, e0175462 .